OSTC: innate immunity interactions
Curated in InnateDB. Organism: Homo sapiens.

- EED physically associates with OSTC (physical association). anti bait coimmunoprecipitation, epithelial cell, prostate gland, PMID 24457600